Organism: Methanosarcina acetivorans (strain ATCC 35395 / DSM 2834 / JCM 12185 / C2A)

Sub-pathway: pyridoxine 5'-phosphate from D-erythrose 4-phosphate
Step 3 of 5: Phosphoserine aminotransferase, gene serC (MA_2304), UniProt Q8TNI1, EC 2.6.1.52
  O-phospho-L-serine + 2-oxoglutarate = 3-phosphooxypyruvate + L-glutamate [RHEA:14329]
  4-(phosphooxy)-L-threonine + 2-oxoglutarate = (R)-3-hydroxy-2-oxo-4-phosphooxybutanoate + L-glutamate [RHEA:16573]
  Cofactors: pyridoxal 5'-phosphate
  Location: Cytoplasm
  Evidence for the pathway: by sequence model

Pathway: pyridoxine 5'-phosphate biosynthesis (cofactor biosynthesis) in Methanosarcina acetivorans (strain ATCC 35395 / DSM 2834 / JCM 12185 / C2A).
